Pathway figure: Transcriptional regulation of memory B cell differentiation
Paper: Transcriptional regulation of memory B cell differentiation. Brian J. Laidlaw, et al. Nat Rev Immunol. 2020 Oct 6 :1-12. PMC7538181, F3
Automatic matches of the figure's words to Homo sapiens gene names (unchecked): BCR, KRAS, BCL6, CD40, SKI, TLE3, BACH2, CDKN1A, CDKN2A, FOXO1, MYC, CBL, IRF4

Caption: Germinal centre (GC) B cell differentiation is regulated by the extent of signals received by the B cell through the antigen-engaged B cell receptor (BCR) and CD40 (via CD40L-expressing T cells). Boxes indicating signalling molecules are coloured yellow, transcription factors red, cytokines blue and downstream gene targets turquoise. A red cross indicates a pathway that is not functional under the condition illustrated. a | Weak BCR signalling and weak T cell help results in a failure of GC B cells to receive sufficient signals through the BCR and CD40 to induce KRAS and nuclear factor-κB (NF-κB)-driven repression of B cell lymphoma 6 (BCL-6) expression. Repression of BCL-2 expression by BCL-6 in these cells will result in apoptosis owing to a failure to receive sufficient survival signals. b | GC B cells that receive weak T cell help (transmitted via CD40) will not receive sufficient CD40-induced NF-κB signals to indirectly repress BTB domain and CNC homology 2 (BACH2). BACH2 promotes GC B cell survival through induction of the anti-apoptotic gene Bcl2l1 and repression of cyclin-dependent kinase inhibitor family genes (Cdkn1a, Cdkn2a). BACH2 also represses B lymphocyte-induced maturation protein 1 (BLIMP1) and, accordingly, restricts plasma cell differentiation. The continued survival of B cells that receive weak T cell help is dependent on receiving sufficient BCR-driven KRAS signalling to repress BCL-6 expression. Exposure to T cell-derived IL-4 and IL-21 normally stabilizes BCL-6 expression in GC B cells. However, B cells that receive weak T cell-derived CD40 will also have low exposure to IL-4 and IL-21, resulting in impaired BCL-6 expression and induction of BCL-6-repressed genes such as haematopoietically expressed homeobox (Hhex) and Bcl2. HHEX interacts with the co-repressor transducin-like enhancer 3 (TLE3) to further repress BCL-6 expression and promote memory B cell development through the upregulation of BCL-2 and the transcription factor Sloan-Kettering Institute (SKI). c | GC B cells that receive intermediate T cell help receive both phosphoinositide 3-kinase (PI3K)/AKT and NF-κB signalling, resulting in phosphorylation of the ribosomal protein S6 (pS6) and expression of MYC. pS6 and MYC subsequently induce expression of forkhead box O1 (FOXO1) and activating enhancer binding protein 4 (AP4), respectively, ultimately leading to the adoption of the highly proliferative dark zone state. Intermediate levels of CD40 signalling do not drive sufficient NF-κB signalling to repress expression of the ubiquitin ligase CBL, allowing CBL to continue to repress interferon regulatory factor 4 (IRF4) expression and prevent plasma cell differentiation. d | GC B cells that receive strong T cell help receive both PI3K/AKT and NF-κB signalling. Strong NF-κB signalling represses CBL expression and allows for upregulation of IRF4. IRF4 represses BCL-6 expression and leads to expression of BLIMP1 and plasma cell differentiation.
